PGC-1A is an integrator of the transcriptional network regulating mitochondrial biogenesis and function
Mitochondrial energy metabolism in heart failure: a question of balance. Janice M. Huss, et al. J Clin Invest. 2005 Mar 1;115(3):547-555. PMC1052011, F2

PGC-1α is an integrator of the transcriptional network regulating mitochondrial biogenesis and function. Numerous signaling pathways, including Ca2+-dependent, NO, MAPK, and β-adrenergic pathways (β3/cAMP), activate the PGC-1α directly by increasing either PGC-1α expression or activity. Additionally, the p38MAPK pathway selectively activates PPARα, which may bring about synergistic activation in the presence of PGC-1α, whereas ERK-MAPK has the opposite effect. These signaling pathways transduce physiological stimuli, such as stress, fasting, and exercise, to the PGC-1α pathway. PGC-1α, in turn, coactivates transcriptional partners, including NRF-1 and -2, ERRα, and PPARα, which regulate mitochondrial biogenesis and FA-oxidation pathways. Dashed lines indicate activation mediated by signal transduction pathways in contrast to the coactivation by PGC-1α, which is denoted by solid lines. The arrows from ERRα to the NRFs and the PPAR complex indicate that ERRα activates these pathways at the level of expression.

Candidate Homo sapiens genes, from OCR of the figure and alias matching: CAMK4, CAMK2B, CAMK2A, PPP3R1, CAMK2D, PPP3R2, NRF1, CAMK1G, FOXO1, MEF2B, PPP3CC, PPARGC1A, CAMK1D, RXRB, MEF2A, CAMK2G, PPP3CA, PPP3CB, RXRA, ESRRA, CAMK1, MEF2D, MEF2C, RXRG
